# Sodium chloride
KEGG compound C13563

Properties:
Formula: NaCl
Exact mass: 57.9586
Mol weight: 58.44

Comment:
Same as: D02056

Cross-references:
CAS: 7647-14-5
PubChem: 853926
